fkrp (ZFIN:ZDB-GENE-070412-4)
Organism: Danio rerio
Type: Gene Ontology causal activity model

Annotated activities:
- fkrp acts causally upstream of or within extracellular matrix organization [mutant phenotype: PMID 18477595]
- fkrp acts causally upstream of or within striated muscle tissue development [mutant phenotype: PMID 19955119]
- fkrp has no recorded molecular function [no data found: GO_REF:0000015]
- fkrp acts causally upstream of or within regulation of glycoprotein biosynthetic process [genetic interaction: PMID 22522421]
- fkrp acts causally upstream of or within vasculogenesis [mutant phenotype: PMID 21926082]
- fkrp acts causally upstream of or within muscle cell development [mutant phenotype: PMID 21926082]